Type: protein
Organism: Homo sapiens

Targets:
- [this protein] down-regulates FASLG by binding. PMID 10318773
- [this protein] down-regulates TNFSF15 by binding. PMID 11911831

Regulator: TNFRSF6B
Identifier: O95407
Protein name: Tumor necrosis factor receptor superfamily member 6B